5-(5,6-dimethoxy-1H-benzimidazol-1-yl)-3-((2-(trifluoromethyl)benzyl)oxy)thiophene-2-carboxamide
Homo sapiens, Comparative Toxicogenomics Database, MeSH C524135

Interactions in context:
- 5-(5,6-dimethoxy-1H-benzimidazol-1-yl)-3-((2-(trifluoromethyl)benzyl)oxy)thiophene-2-carboxamide inhibits the reaction [Chromium results in increased phosphorylation of CDK1 protein] (PMID 20089605)
- [5-(5,6-dimethoxy-1H-benzimidazol-1-yl)-3-((2-(trifluoromethyl)benzyl)oxy)thiophene-2-carboxamide co-treated with Chromium] results in increased activity of PLK1 protein (PMID 20089605)
- 5-(5,6-dimethoxy-1H-benzimidazol-1-yl)-3-((2-(trifluoromethyl)benzyl)oxy)thiophene-2-carboxamide inhibits the reaction [Chromium results in decreased localization of PLK1 protein] (PMID 20089605)
- 5-(5,6-dimethoxy-1H-benzimidazol-1-yl)-3-((2-(trifluoromethyl)benzyl)oxy)thiophene-2-carboxamide inhibits the reaction [PLK1 protein results in decreased susceptibility to Chromium] (PMID 20089605)
